Target Therapy for Hepatocellular Carcinoma: Beyond Receptor Tyrosine Kinase Inhibitors and Immune Checkpoint Inhibitors
Target Therapy for Hepatocellular Carcinoma: Beyond Receptor Tyrosine Kinase Inhibitors and Immune Checkpoint Inhibitors. Hyunjung Park, et al. Biology (Basel). 2022 Apr;11(4):585. PMC9027240, F2

Schematic illustration of signal transduction by the canonical Hedgehog signaling pathway. (A) In the absence of the ligand, the patched receptor (Ptch) suppresses Smo, leading to the generation of Gli repressor (GliR) by proteolytic cleavage of Gli. GliR suppresses transcription of Hedgehog target genes. (B) Binding of ligands to Ptch relieves the suppression of Smo by the receptor, leading to movement of Smo to primary cilium where it inhibits proteolysis of Gli. Uncleaved and unphosphorylated Gli protein translocates into the nucleus and induces transcription of Hedgehog target genes as Gli transcriptional activator (GliA). Ptch, Patched; Smo, Smoothened; Gli, Glioma-associated oncogene.

Possible Homo sapiens genes, matched automatically to the figure's text: SMO, SUFU, KIF7
Possible Mus musculus genes, matched automatically to the figure's text: Smo, Sufu, Kif7
